pdyn (ZFIN:ZDB-GENE-060417-1)
GO-CAM causal activity model. Organism: Danio rerio.

Annotated activities:
- pdyn has opioid receptor binding [physical interaction: PMID 17069980]